Caption: Reactome functional interaction (FI) networks. Reactome FI networks showed interactions of the target mRNAs based on physical or predicated connections. Abbreviations: K, KEGG; N, National Cancer Institute; R, Reactome Database. Circles represent nodes, and circle size represents node degree (the number of connections one node has). Lines with arrows represent physical interactions between nodes. Each node color represents an enriched pathway, and multi-colored nodes represent genes enriched in multiple pathways. Modules are clusters of nodes with a minimum of seven genes. The top five significant pathways in office workers and truck drivers are listed. The network clustering algorithm showed six modules in office workers and nine modules in truck drivers.
Paper: Particulate Air Pollution Exposure and Expression of Viral and Human MicroRNAs in Blood: The Beijing Truck Driver Air Pollution Study. Lifang Hou, et al. Environ Health Perspect. 2016 Mar;124(3):344-350. PMC4786978, F3
Pathway figure: Reactome functional interaction (FI) networks
